1-carboxybiuret (cpd38311) in ModelSEED biochemistry

formula C3H4N3O4, charge -1; SMILES NC(=O)NC(=O)NC(=O)[O-]; InChIKey HAKPEUOAOGGSPC-UHFFFAOYSA-M

Synonyms: (carbamoylcarbamoyl)carbamate; N-[(carbamoylamino)carbonyl]carbamate

MetaCyc CPD-21687; ChEBI 142864

Formed in:
- H2O + Cyanuric acid => H+ + 1-carboxybiuret (rxn56904)
Consumed in:
- H2O + 1-carboxybiuret => NH3 + urea-1,3-dicarboxylate (rxn54571)
- H+ + 1-carboxybiuret => CO2 + Biuret (rxn56902)